sulfur oxygenase/reductase
Rhea reaction RHEA:13957

Enzyme classification: EC 1.13.11.55, sulfur oxygenase/reductase
Equation: 4 sulfur + O2 + 4 H2O = 2 hydrogen sulfide + 2 sulfite + 6 H(+)
Left side:
- 4 x sulfur [sulfur atom]: CHEBI:26833; formula S, charge 0; SMILES [S]
- 4 x H2O [water]: CHEBI:15377; formula H2O, charge 0; SMILES O
- O2 [dioxygen]: CHEBI:15379; formula O2, charge 0; SMILES O=O
Right side:
- 2 x hydrogen sulfide [hydrosulfide]: CHEBI:29919; formula HS, charge -1; SMILES [SH-]
- 2 x sulfite: CHEBI:17359; formula O3S, charge -2; SMILES O=S([O-])[O-]
- 6 x H(+) [hydron]: CHEBI:15378; formula H, charge 1; SMILES [H+]
Reaction SMILES (left to right): S.S.S.S.O=O.[H]O[H].[H]O[H].[H]O[H].[H]O[H]>>[H][S-].[H][S-].O=S([O-])[O-].O=S([O-])[O-].[H+].[H+].[H+].[H+].[H+].[H+]
Status: approved, chemically balanced.
Gene Ontology function: GO:0033755 sulfur oxygenase/reductase activity
Cross-references: MetaCyc 1.13.11.55-RXN; KEGG R07365

Enzymes curated in Swiss-Prot (1 proteins, 1 organisms):
- Acidianus ambivalens (Desulfurolobus ambivalens): sor, Sulfur oxygenase/reductase (P29082)

Literature: PMID:16484493, PMID:1522063, PMID:12664265, PMID:2493451, PMID:15030315
